Pathway figure: Metabolic pathway of Jacobaea vulgaris displaying changes in the pathway due to growth in inoculated or in 100% sterilized soil
Paper: Soil Inoculation Alters Leaf Metabolic Profiles in Genetically Identical Plants. Martine Huberty, et al. J Chem Ecol. 2020;46(8):745-755. PMC7429552, F3

Caption: Metabolic pathway of Jacobaea vulgaris displaying changes in the pathway due to growth in inoculated or in 100% sterilized soil. Green font indicates higher and red font lower concentrations of compounds in plants grown in 100% sterilized soil than in inoculated soil. This pathway only depicts the main pathways; not all reactions and intermediates are depicted. The compounds displayed were associated to signals as follows: glucose 5.2 ppm, sucrose 6.60 ppm, citrate 2.52 ppm, malate 4.32 ppm, mannitol 3.84 ppm, inositol 4.04 ppm, malic acid 2.64 ppm, pyrrolizidine alkaloid A 6.42 ppm, pyrrolizidine alkaloid B 2.56 ppm, ARG 1.7 ppm, HIS 8.1 ppm, GLU 2.4 ppm, THR 1.3 ppm, ALA 1.5 ppm, TYR 3.16 ppm, LEU 0.9 ppm, fumarate 6.73 ppm, phenylpropanoid 6.45 ppm. Compounds presented in black could not be identified
